Reaction: 2 Superoxide = H2O2 + O2
Not balanced or not checked.
Compounds:
- Superoxide (MNXM1094127; biggM:sox)
- H2O2 (MNXM732620; chebi:16240), H2O2, charge 0, SMILES [H]OO[H]
- O2 (MNXM735438; chebi:15379), O2, charge 0, SMILES O=O

The same reaction in each source database:
- BiGG: Hydrogen peroxide + O2 O2 = 2 Superoxide

Names: Superoxide dismutase

Source identifiers: BiGG SOD_m
MetaNetX MNXR162733
